Curated chemical-gene interactions, Comparative Toxicogenomics Database
Organism: Gadus morhua

Interactions in context:
- [Petroleum analog co-treated with aroclor 1242 co-treated with the compound co-treated with aroclor 1260 co-treated with Polychlorinated Biphenyls co-treated with pentabromodiphenyl ether co-treated with perfluorooctane sulfonic acid] results in increased expression of CYP1A mRNA (PMID 23266412)
- [Petroleum analog co-treated with aroclor 1242 co-treated with the compound co-treated with aroclor 1260 co-treated with Polychlorinated Biphenyls co-treated with pentabromodiphenyl ether co-treated with perfluorooctane sulfonic acid] results in increased expression of ETNK1 mRNA (PMID 23266412)
- [Petroleum analog co-treated with aroclor 1242 co-treated with the compound co-treated with aroclor 1260 co-treated with Polychlorinated Biphenyls co-treated with pentabromodiphenyl ether co-treated with perfluorooctane sulfonic acid] results in increased expression of PLA2G3 mRNA (PMID 23266412)
- [Petroleum analog co-treated with aroclor 1242 co-treated with the compound co-treated with aroclor 1260 co-treated with Polychlorinated Biphenyls co-treated with pentabromodiphenyl ether co-treated with perfluorooctane sulfonic acid] results in decreased expression of PLA2G4C mRNA (PMID 23266412)
- [Petroleum analog co-treated with aroclor 1242 co-treated with the compound co-treated with aroclor 1260 co-treated with Polychlorinated Biphenyls co-treated with pentabromodiphenyl ether co-treated with perfluorooctane sulfonic acid] results in decreased expression of PNPLA2 mRNA (PMID 23266412)
- [Petroleum analog co-treated with aroclor 1242 co-treated with the compound co-treated with aroclor 1260 co-treated with Polychlorinated Biphenyls co-treated with pentabromodiphenyl ether co-treated with perfluorooctane sulfonic acid] results in decreased expression of PPARGC1B mRNA (PMID 23266412)
- [Petroleum analog co-treated with aroclor 1242 co-treated with the compound co-treated with aroclor 1260 co-treated with Polychlorinated Biphenyls co-treated with pentabromodiphenyl ether co-treated with perfluorooctane sulfonic acid] results in decreased expression of SGMS1 mRNA (PMID 23266412)

Compound: Chlorodiphenyl (54% Chlorine) (MeSH D020111)
